The Retinoschisin (RS1) Family (TC 8.A.154)
===========================================

Transporter Classification Database family. Class 8: Accessory Factors Involved in Transport; subclass 8.A: Auxiliary transport proteins.

The Retinoschisin (RS1) Family RS1 binds negatively charged membrane lipids, such as phosphatidylserine and phosphoinositides. It may play a role in cell-cell adhesion processes in the retina, via homomeric interaction between octamers present on the surface of two neighboring cells (Tolun et al. 2016). t is required for normal structure and function of the retina (Lesch et al. 2008). Mutations in the RS1 gene, which encodes retinoschisin, cause X-linked juvenile retinoschisis, a retinal dystrophy in males. Retinoschisin specifically interacts with the retinal sodium-potassium adenosine triphosphatase (Na/K-ATPase), a transmembrane ion pump. Na/K-ATPases (see TC# 3.A.3.1) also bind cardiac glycosides that control the activity of the pump and have been linked to disturbances in retinal homeostasis (Schmid et al. 2020). Cardiac glycosides displace retinoschisin from the retinal Na/K-ATPase. However, retinoschisin does not affect cardiac glycoside binding. Cardiac glycosides reduce the capacity of retinoschisin to regulate Na/K-ATPase localization and to protect against photoreceptor degeneration. Thus, opposing effects of retinoschisin and cardiac glycosides are observed for retinal Na/K-ATPase binding and on retinal integrity, suggesting that a fine-tuned interplay between these two components is required to maintain retinal homeostasis (Schmid et al. 2020). Several members of this family are large (700 - 900 aas; ~ twice as large as the monodomain proteins), and they contain at least two domains, an N-terminal domain belonging to TC family 8.A.47, and a fused domain belonging to TC family 8.A.154. In view of this fact, it can be surmised that the members of these two families may function together, wither fused or not.